Pygb (MGI:MGI:97828)
Organism: Mus musculus
Type: Gene Ontology causal activity model

Other statements:
- Pygb (located in axon) [sequence orthology: GO_REF:0000008]